Curated chemical-gene interactions, Comparative Toxicogenomics Database
Organism: Homo sapiens

The compound results in increased expression of protein:
- ABCB1, CYP3A4 (PMID 8632764)

Compound: isosafrole (MeSH C015959)
